Curated chemical-gene interactions, Comparative Toxicogenomics Database
Organism: Homo sapiens

Interactions in context:
- [Dieldrin co-treated with the compound] results in decreased expression of GJA1 protein (PMID 8820588)

Compound: 2,4,5,2',4',5'-hexabromobiphenyl (MeSH C018566)
